Pathway: L-valine biosynthesis
Organism: Shigella boydii serotype 4 (strain Sb227)

Class: Amino-acid biosynthesis

Sub-pathway: L-valine from pyruvate
Step 2 of 4: Ketol-acid reductoisomerase (NADP(+)), gene ilvC (SBO_3785), UniProt Q31UL0, EC 1.1.1.86
  (2R)-2,3-dihydroxy-3-methylbutanoate + NADP(+) = (2S)-2-acetolactate + NADPH + H(+) [RHEA:22068]
  (2R,3R)-2,3-dihydroxy-3-methylpentanoate + NADP(+) = (S)-2-ethyl-2-hydroxy-3-oxobutanoate + NADPH + H(+) [RHEA:13493]
  Cofactors: Mg(2+)
  Function: Involved in the biosynthesis of branched-chain amino acids (BCAA). Catalyzes an alkyl-migration followed by a ketol-acid reduction of (S)-2-acetolactate (S2AL) to yield (R)-2,3-dihydroxy-isovalerate. In the isomerase reaction, S2AL is rearranged via a Mg-dependent methyl migration to produce 3-hydroxy-3-methyl-2-ketobutyrate (HMKB). In the reductase reaction, this 2-ketoacid undergoes a metal-dependent reduction by NADPH to yield (R)-2,3-dihydroxy-isovalerate.
  Evidence for the pathway: by sequence model
Step 3 of 4: Dihydroxy-acid dehydratase, gene ilvD (SBO_3782), UniProt Q31UL3, EC 4.2.1.9
  (2R)-2,3-dihydroxy-3-methylbutanoate => 3-methyl-2-oxobutanoate + H2O [RHEA:24809]
  (2R,3R)-2,3-dihydroxy-3-methylpentanoate => (S)-3-methyl-2-oxopentanoate + H2O [RHEA:27694]
  Cofactors: [2Fe-2S] cluster, Mg(2+)
  Function: Functions in the biosynthesis of branched-chain amino acids. Catalyzes the dehydration of (2R,3R)-2,3-dihydroxy-3-methylpentanoate (2,3-dihydroxy-3-methylvalerate) into 2-oxo-3-methylpentanoate (2-oxo-3-methylvalerate) and of (2R)-2,3-dihydroxy-3-methylbutanoate (2,3-dihydroxyisovalerate) into 2-oxo-3-methylbutanoate (2-oxoisovalerate), the penultimate precursor to L-isoleucine and L-valine, respectively.
  Evidence for the pathway: by sequence model
